HOXA9 in solid tumors: mechanistic insights and therapeutic potential
Role of HOXA9 in solid tumors: mechanistic insights and therapeutic potential. Ling Tang, et al. Cancer Cell Int. 2022;22:349. PMC9664671, F1

Schematic diagram of HOXA9-mediated signaling pathways. HOXA9 as a transcription factor can regulate multiple genes involving in proliferation, apoptosis, differentiation and metastasis such as RUNX2, IGF1, CYBB, BCL-2, SOX2 via binding to their promoters. Abnormal expression of HOXA9 is associated with multiple signaling pathways. HOXA9 promotes apoptosis and represses autophagy through regulating genes RELA, BCL-XL, ULK1, ATG3, and ATG12 associated with NF-κB signaling pathway. HOXA9 regulates glycolysis through blocking HIF-1a binding to glucose metabolism associated genes such as GLUT1, PGK1, and PDK1. HOXA9 was also associated with JAK/STAT pathway through enhancing the transcription activity of STAT5, leading to the upregulation of its downstream target genes FOS, JUN. Deregulation of HOXA9 is often accompanied by alteration of Wnt/β-catenin signaling. HOXA9 as a direct target of miR-429 regulates Wnt/β-catenin signaling pathway through regulation of β-catenin, c-myc, c-jun expression. Abnormal expression of HOXA9 also leads to the alteration of PI3K/Akt signaling pathway. Overexpression of HOXA9 promotes the ability of proliferation, invasion, and migration through upregulating the expression of p-PI3K, p-Akt, Cyclin D, C-Myc, MMP2, and MMP9

Text mining of the figure suggests these Homo sapiens genes: ATG12, ULK1, ATG13, FOS, JUN, HK2, PDK1, HOXA9, IRS1, CTNNB1, CYBB, RUNX2, SOX2, BCL2, MTOR
